Schematic drawing of the hypothesized sulfur cycle and the involved mat community members
The Dark Side of the Mushroom Spring Microbial Mat: Life in the Shadow of Chlorophototrophs. II. Metabolic Functions of Abundant Community Members Predicted from Metagenomic Analyses. Vera Thiel, et al. Front Microbiol. 2017;8:943. PMC5459899, F6

Schematic drawing of the hypothesized sulfur cycle and the involved mat community members. SQR, Sulfide:quinone oxidoreductase; sox, genes for sulfur oxidation pathway; DSR, dissimilatory sulfate reductase.
